NFE2L2: pathway-derived functional interactions
Reactome functional interaction network. Organism: Homo sapiens.

- NFE2L2 acts on [catalysis, inhibition, same complex, shared input] CUL3, KEAP1, RBX1.
- NFE2L2 is acted on by [activation] PRKCA, PRKCB.
- NFE2L2 is acted on by [catalysis] ADRM1, CSNK2A1, CSNK2A2, CSNK2B, EIF2AK3, PRKAA2, PRKCD, PRKCI, PSMA1, PSMA2, PSMA3, PSMA4, PSMA5, PSMA6, PSMA7, PSMB1, PSMB2, PSMB3, PSMB4, PSMB5, PSMB6, PSMB7, PSMC1, PSMC2, PSMC3, PSMC4, PSMC5, PSMC6, PSMD1, PSMD11, PSMD12, PSMD13, PSMD14, PSMD2, PSMD3, PSMD6, PSMD7, PSMD8, SEM1.
- NFE2L2 is acted on by [expression control] CCNT2, CEBPB, CTCFL, EGR1, EP300, FOXA1, FOXA2, GATA1, HNF4A, HNF4G, MYC, TCF7L2.
- NFE2L2 is functionally linked, without direction, to [catalysis, inhibition, shared input] RPS27A, UBA52, UBB, UBC.
- NFE2L2 is functionally linked, without direction, to [predicted, same complex, shared input] JUN.
- NFE2L2 is functionally linked, without direction, to [same complex, shared input] DKFZP547K209, FOS, MAFF, MAFG, NPLOC4, UBXN7, UFD1, VCP.
- NFE2L2 is inhibited by (-) [inhibition] AMER1, BRCA1, CDKN1A, DPP3, PALB2, SQSTM1.